Reaction: Indanone + NADH <-> NAD+ + Indan-1-ol (SABIO-RK)

Mesocricetus auratus: carbonyl reductase (NADPH) (EC 1.1.1.184).
  - Indanone + NADH => NAD+ + Indan-1-ol; rate law Michaelis-Menten; recombinant; pH 7, 25 °C; concentration(NADH) 0.0001 M, Vmax/Km(Indanone) 0.1833 katal M^-1 g^-1, Vmax 2.267e-05 katal g^-1, Km(Indanone) 0.00018 M